BAV2320 regulon
Bordetella avium 197N, RegPrecise 3

Regulator family: GntR/MocR
Regulator locus tag: BAV2320
Regulog: BAV2320 - Alcaligenaceae
Regulator type: Transcription factor
Size: 3 genes in 3 operons
Method: comparative genomics reconstruction; positions are relative to the first gene's start codon

Regulated operons:
Operon BAV2320
  Site: ACAGTCACACGCCA-(11)-GACACAACAGACGG-(8)-CGTTCTGTTATGGT-(11)-TAGCCTGTGTCTGT at -119 (score 14.8)
  BAV2320: Transcriptional regulator, GntR family
Operon BAV2318
  Site: ACAGACACAGGCTA-(11)-ACCATAACAGAACG-(8)-CCGTCTGTTGTGTC-(11)-TGGCGTGTGACTGT at -683 (score 18.3)
  BAV2318: hypothetical protein
Operon BAV2319
  Site: ACAGACACAGGCTA-(11)-ACCATAACAGAACG-(8)-CCGTCTGTTGTGTC-(11)-TGGCGTGTGACTGT at -118 (score 18.3)
  BAV2319: hypothetical protein
